EC 2.7.10.2: non-specific protein-tyrosine kinase (BRENDA) (part 4 of 31)

Protein (continued):
- Ptk6 (Q64434); Mus musculus [Vasioukhin 1995]
- Q07461; Rous sarcoma virus [Kashuba 1993]
- Q38KH2; Bos taurus [Bordeleau 2008]
- Raf (P11346); Drosophila melanogaster [Sprenger 1993, Mark 1987, Nishida 1988]
- RAF1 (P04049); Homo sapiens [King 1998, Mott 1996, Nassar 1996, Nassar 1995]
- raf1 (P09560); Xenopus laevis [Le Guellec 1991, Le Guellec 1988]
- Raf1 (P11345); Rattus norvegicus [Ishikawa 1987a, Terada 1999]
- RIPK1 (Q13546); Homo sapiens [Stanger 1995]
- Ripk1 (Q60855); Mus musculus [Stanger 1995]
- RIPK2 (O43353); Homo sapiens [McCarthy 1998, Thome 1998]
- RIPK3 (Q9Y572); Homo sapiens [Sun 1999, Yu 1999]
- RLK5 (P47735); Arabidopsis thaliana [Mayer 1999, Horn 1994, Walker 1993]
- sma-6 (Q09488); Caenorhabditis elegans [Krishna 1999]
- SRC (P00523); Gallus gallus [Cooper 1986, Dorai 1991, Feng 1994, Gould 1985, Kamps 1984, Smart 1981, Takeya 1983, Weijland 1996, Williams 1997, Yu 1993, Lin 2013]
- Src (P05480); Mus musculus [Martinez 1987]
- SRC (P12931); Homo sapiens [Anderson 1985, Charifson 1997, Parker 1985, Tanaka 1987, Xu 1995, Xu 1997, Nam 2004, Li 2008, Wang 2008, Lin 2008a, Nelin 2016a, Myers 2018]
- Src (Q9WUD9); Rattus norvegicus [Boeckmann 2003]
- Src (Q9WUD9) (SRC); Rattus norvegicus [Li 2010b]
- Src (Q9WUD9) (Wistar rat); Rattus norvegicus [Tsuruno 2008]
- src-a (P13115), src-b (P13116); Xenopus laevis [Steele 1989b]
- src-b (P13116); Xenopus laevis [Steele 1985]
- Src64B (P00528), FER (P18106), Shark (Q24145), Src42A (Q9V9J3); Drosophila melanogaster [Boeckmann 2003]
- srk (Q01963); Brassica napus [Goring 1992]
- SRK1 (P42686), SRK1 (P42690); Spongilla lacustris [Ottilie 1992]
- Srms (Q62270); Mus musculus [Kawachi 1997, Kohmura 1994]
- STK (P17713); Hydra vulgaris [Bosch 1989]
- SYK (P43405); Homo sapiens [Futterer 1998, Law 1994, Muller 1994, Narula 1995, Yagi 1994, Parsa 2008, Dasari 2020]
- Syk (P48025); Mus musculus [Fluck 1995, Turner 1995, Lee 2009a, Dasari 2020]
- SYK (Q00655); Sus scrofa [Taniguchi 1991]
- Syk (Q64725); Rattus norvegicus [Rowley 1995]
- Tec (P24604); Mus musculus [Mano 1990, Mano 1993, Merkel 1999, Jongstra-Bilen 2008]
- Tec (P24604), Btk (P35991); Mus musculus [Shinohara 2008]
- TEC (P42680); Homo sapiens [Sato 1994, Wang 2019]
- Tesk1 (O70146); Mus musculus [Toshima 1998]
- TESK1 (Q15569); Homo sapiens [Toshima 1995]
- Tesk1 (Q63572); Rattus norvegicus [Toshima 1995]
- Tesk2 (Q924U5); Rattus norvegicus [Toshima 2001]
- TESK2 (Q96S53); Homo sapiens [Toshima 2001, Rosok 1999]
- TGFBR1 (P36897); Homo sapiens [Vellucci 1997, Jokiranta 1995, Franzen 1993]
- Tgfbr1 (Q64729); Mus musculus [Tomoda 1994, Suzuki 1994c]
- TGFBR2 (P37173); Homo sapiens [Perlman 2001, Lu 1998, Takenoshita 1996, Ogasa 1996, Lu 1996, Lin 1992]
- Tgfbr2 (P38438); Rattus norvegicus [Tsuchida 1993a, Choi 1993]
- Tgfbr2 (Q62312); Mus musculus [Suzuki 1994a, Lawler 1994]
- tkv (Q27933); Drosophila melanogaster [Penton 1994, Brummel 1994]
- TNK2 (Q07912) (ACK1); Homo sapiens [Lin 2012]
- TXK (P42681); Homo sapiens [Haire 1994, Ohta 1996]
- Txk (P42682); Mus musculus [Haire 1995, Hu 1995]
- TYK2 (P29597); Homo sapiens [Partanen 1990, Colamonici 1994, Firmbach-Kraft 1990, Emmons 2012]
- V-FES (P00542); Feline sarcoma virus Gardner-Arnstein [Hampe 1982]
- V-FES (P00542), V-FES (P00543); Feline sarcoma virus [Hampe 1982]
- V-FES (P00543); Feline sarcoma virus Snyder-Theilen [Hampe 1982]
- V-FGR (P00544); Feline sarcoma virus, Feline sarcoma virus Gardner-Rasheed [Semba 1985]
- V-FMS (P00545); Feline sarcoma virus, Feline sarcoma virus McDonough [Hampe 1984, Smola 1991]
- V-FPS (P00530); Fujinami sarcoma virus [Chen 1986, Shibuya 1982]
- V-FPS (P00541); Avian sarcoma virus, Avian sarcoma virus PRCII [Huang 1984]
- V-MOS (P00537); Moloney murine sarcoma virus, Moloney murine sarcoma virus M1 [Brow 1984]
- V-MOS (P00538); Moloney murine sarcoma virus [Donoghue 1982, Van Beveren 1981, Reddy 1981]
- V-MOS (P07331) (overproduced in Escherichia coli under the control of phage lambda promoter); Moloney murine sarcoma virus, Moloney murine sarcoma virus HT-1 [Seth 1985]
- V-MOS (P32593) (MuSVts110); Moloney murine sarcoma virus, Moloney murine sarcoma virus ts110 [Huai 1992]
- V-ROS (P00529); Avian sarcoma virus, Avian sarcoma virus UR2 [Neckameyer 1985]
- V-SEA (P23049); Avian erythroblastosis virus, Avian erythroblastosis virus S13 [Smith 1989]
- V-SRC (P00525); Avian sarcoma virus [Neil 1981, Takeya 1982]
- V-SRC (P00526); Rous sarcoma virus, Rous sarcoma virus Prague C [Takeya 1983, Barnier 1989, Czernilofsky 1983, Neil 1981, Plummer 1997, Waksman 1992, Waksman 1993, Schwartz 1983]
- V-SRC (P14084); Avian sarcoma virus S1 [Ikawa 1986]
- V-SRC (P14084), V-SRC (P14085); Avian sarcoma virus [Ikawa 1986]
- V-SRC (P14085); Avian sarcoma virus S2 [Ikawa 1986]
- V-SRC (P15054) (P15054); Avian sarcoma virus [Geryk 1989]
- V-SRC (P25020) (H-19 P25020); Rous sarcoma virus [Bodor 1989]
- V-SRC (P31693); Rous sarcoma virus [Dezelee 1992]
- V-YES (P00527) (Y73 P00527); Avian sarcoma virus [Kitamura 1982]
- WEE1 (P30291); Homo sapiens [Watanabe 1995, McGowan 1993, Igarashi 1991]
- Wee1 (P47810); Mus musculus [Honda 1997, Honda 1995]
- Wee1 (P54350); Drosophila melanogaster [Adams 2000, Campbell 1995]
- wee2-a (P47817); Xenopus laevis [Mueller 1995]
- yes1 (A1A5H8) (zebrafish); Danio rerio [Tsai 2005]

References:
[Boeckmann 2003] Boeckmann, B.; Bairoch, A.; Apweiler, R.; Blatter, M.C.; Estreicher, A.; Gasteiger, E.; Martin M.J.; Michoud, K.; O'Donovan, C.; Phan, I.; Pilbout, S.; Schneider, M. The SWISS-PROT protein knowledgebase and its supplement TrEMBL (2003), Nucleic Acids Res., 31, 365-370.
[Cooper 1986] Cooper, J.A.; Gould, K.L.; Cartwright, C.A.; Hunter, T. Tyr527 is phosphorylated in pp60c-src: implications for regulation (1986), Science, 231, 1431-1434.
[Dorai 1991] Dorai, T.; Levy, J.B.; Kang, L.; Brugge, J.S.; Wang, L.H. Analysis of cDNAs of the proto-oncogene c-src: heterogeneity in 5' exons and possible mechanism for the genesis of the 3' end of v-src (1991), Mol. Cell. Biol., 11, 4165-4176.
[Feng 1994] Feng, S.; Chen, J.K.; Yu, H.; Simon, J.A.; Schreiber, S.L. Two binding orientations for peptides to the Src SH3 domain: development of a general model for SH3-ligand interactions (1994), Science, 266, 1241-1247.
[Gould 1985] Gould, K.L.; Woodgett, J.R.; Cooper, J.A.; Buss, J.E.; Shalloway, D.; Hunter, T. Protein kinase C phosphorylates pp60src at a novel site (1985), Cell, 42, 849-857.
[Kamps 1984] Kamps, M.P.; Taylor, S.S.; Sefton, B.M. Direct evidence that oncogenic tyrosine kinases and cyclic AMP-dependent protein kinase have homologous ATP-binding sites (1984), Nature, 310, 589-592.
[Smart 1981] Smart, J.E.; Oppermann, H.; Czernilofsky, A.P.; Purchio, A.F.; Erikson, R.L.; Bishop, J.M. Characterization of sites for tyrosine phosphorylation in the transforming protein of Rous sarcoma virus (pp60v-src) and its normal cellular homologue (pp60c-src) (1981), Proc. Natl. Acad. Sci. USA, 78, 6013-6017.
[Takeya 1983] Takeya, T.; Hanafusa, H. Structure and sequence of the cellular gene homologous to the RSV src gene and the mechanism for generating the transforming virus (1983), Cell, 32, 881-890.
[Weijland 1996] Weijland, A.; Neubauer, G.; Courtneidge, S.A.; Mann, M.; Wierenga, R.K.; Superti-Furga, G. The purification and characterization of the catalytic domain of Src expressed in Schizosaccharomyces pombe. Comparison of unphosphorylated and tyrosine phosphorylated species (1996), Eur. J. Biochem., 240, 756-764.
[Williams 1997] Williams, J.C.; Weijland, A.; Gonfloni, S.; Thompson, A.; Courtneidge, S.A.; Superti-Furga, G.; Wierenga, R.K. The 2.35 A crystal structure of the inactivated form of chicken Src: a dynamic molecule with multiple regulatory interactions (1997), J. Mol. Biol., 274, 757-775.
[Yu 1993] Yu, H.; Rosen, M.K.; Schreiber, S.L. 1H and 15N assignments and secondary structure of the Src SH3 domain (1993), FEBS Lett., 324, 87-92.
[Barnier 1989] Barnier, J.V.; Dezelee, P.; Marx, M.; Calothy, G. Nucleotide sequence of the src gene of the Schmidt-Ruppin strain of Rous sarcoma virus type E (1989), Nucleic Acids Res., 17, 1252.
[Czernilofsky 1983] Czernilofsky, A.P.; Levinson, A.D.; Varmus, H.E.; Bishop, J.M.; Tischer, E.; Goodman, H. Corrections to the nucleotide sequence of the src gene of Rous sarcoma virus (1983), Nature, 301, 736-738.
[Neil 1981] Neil, J.C.; Ghysdael, J.; Vogt, P.K.; Smart, J.E. Homologous tyrosine phosphorylation sites in transformation-specific gene products of distinct avian sarcoma viruses (1981), Nature, 291, 675-677.
[Plummer 1997] Plummer, M.S.; Holland, D.R.; Shahripour, A.; Lunney, E.A.; Fergus, J.H.; Marks, J.S.; McConnell, P.; Mueller, W.T.; Sawyer, T.K. Design, synthesis, and cocrystal structure of a nonpeptide Src SH2 domain ligand (1997), J. Med. Chem., 40, 3719-3725.
[Waksman 1992] Waksman, G.; Kominos, D.; Robertson, S.C.; Pant, N.; Baltimore, D.; Birge, R.B.; Cowburn, D.; Hanafusa, H.; Mayer, B.J.; Overduin, M.; et al. Crystal structure of the phosphotyrosine recognition domain SH2 of v-src complexed with tyrosine-phosphorylated peptides (1992), Nature, 358, 646-653.
[Waksman 1993] Waksman, G.; Shoelson, S.E.; Pant, N.; Cowburn, D.; Kuriyan, J. Binding of a high affinity phosphotyrosyl peptide to the Src SH2 domain: crystal structures of the complexed and peptide-free forms (1993), Cell, 72, 779-790.
[Takeya 1982] Takeya, T.; Feldman, R.A.; Hanafusa, H. DNA sequence of the viral and cellular src gene of chickens. 1. Complete nucleotide sequence of an EcoRI fragment of recovered avian sarcoma virus which codes for gp37 and pp60src (1982), J. Virol., 44, 1-11.
[Schwartz 1983] Schwartz, D.E.; Tizard, R.; Gilbert, W. Nucleotide sequence of Rous sarcoma virus (1983), Cell, 32, 853-869.
[Kitamura 1982] Kitamura, N.; Kitamura, A.; Toyoshima, K.; Hirayama, Y.; Yoshida, M. Avian sarcoma virus Y73 genome sequence and structural similarity of its transforming gene product to that of Rous sarcoma virus (1982), Nature, 297, 205-208.
[Neckameyer 1985] Neckameyer, W.S.; Wang, L.H. Nucleotide sequence of avian sarcoma virus UR2 and comparison of its transforming gene with other members of the tyrosine protein kinase oncogene family (1985), J. Virol., 53, 879-884.
[Chen 1986] Chen, L.H.; Hatada, E.; Wheatley, W.; Lee, W.H. Single amino acid substitution, from Glu1025 to Asp, of the fps oncogenic protein causes temperature sensitivity in transformation and kinase activity (1986), Virology, 155, 106-119.
[Shibuya 1982] Shibuya, M.; Hanafusa, H. Nucleotide sequence of Fujinami sarcoma virus: evolutionary relationship of its transforming gene with transforming genes of other sarcoma viruses (1982), Cell, 30, 787-795.
[Huang 1984] Huang, C.C.; Hammond, C.; Bishop, J.M. Nucleotide sequence of v-fps in the PRCII strain of avian sarcoma virus (1984), J. Virol., 50, 125-131.
[Hampe 1982] Hampe, A.; Laprevotte, I.; Galibert, F.; Fedele, L.A.; Sherr, C.J. Nucleotide sequences of feline retroviral oncogenes (v-fes) provide evidence for a family of tyrosine-specific protein kinase genes (1982), Cell, 30, 775-785.
[Hampe 1984] Hampe, A.; Gobet, M.; Sherr, C.J.; Galibert, F. Nucleotide sequence of the feline retroviral oncogene v-fms shows unexpected homology with oncogenes encoding tyrosine-specific protein kinases (1984), Proc. Natl. Acad. Sci. USA, 81, 85-89.
[Smola 1991] Smola, U.; Hennig, D.; Hadwiger-Fangmeier, A.; Schutz, B.; Pfaff, E.; Niemann, H.; Tamura, T. Reassessment of the v-fms sequence: threonine phosphorylation of the COOH-terminal domain (1991), J. Virol., 65, 6181-6187.
[Semba 1985] Semba, K.; Kamata, N.; Toyoshima, K.; Yamamoto, T. A v-erbB-related protooncogene, c-erbB-2, is distinct from the c-erbB-1/epidermal growth factor-receptor gene and is amplified in a human salivary gland adenocarcinoma (1985), Proc. Natl. Acad. Sci. USA, 82, 6497-6501.
[Martinez 1987] Martinez, R.; Mathey-Prevot, B.; Bernards, A.; Baltimore, D. Neuronal pp60c-src contains a six-amino acid insertion relative to its non-neuronal counterpart (1987), Science, 237, 411-415.
[Adams 2000] Adams, M.D.; Celniker, S.E.; Holt, R.A.; Evans, C.A.; Gocayne, J.D.; et al. The genome sequence of Drosophila melanogaster (2000), Science, 287, 2185-2195.
[Anderson 1985] Anderson, S.K.; Gibbs, C.P.; Tanaka, A.; Kung, H.J.; Fujita, D.J. Human cellular src gene: nucleotide sequence and derived amino acid sequence of the region coding for the carboxy-terminal two-thirds of pp60c-src (1985), Mol. Cell. Biol., 5, 1122-1129.
[Charifson 1997] Charifson, P.S.; Shewchuk, L.M.; Rocque, W.; Hummel, C.W.; Jordan, S.R.; Mohr, C.; Pacofsky, G.J.; Peel, M.R.; Rodriguez, M.; Sternbach, D.D.; Consler, T.G. Peptide ligands of pp60(c-src) SH2 domains: a thermodynamic and structural study (1997), Biochemistry, 36, 6283-6293.
[Parker 1985] Parker, R.C.; Mardon, G.; Lebo, R.V.; Varmus, H.E.; Bishop, J.M. Isolation of duplicated human c-src genes located on chromosomes 1 and 20 (1985), Mol. Cell. Biol., 5, 831-838.
[Tanaka 1987] Tanaka, A.; Gibbs, C.P.; Arthur, R.R.; Anderson, S.K.; Kung, H.J.; Fujita, D.J. DNA sequence encoding the amino-terminal region of the human c-src protein: implications of sequence divergence among src-type kinase oncogenes (1987), Mol. Cell. Biol., 7, 1978-1983.
[Xu 1995] Xu, R.X.; Word, J.M.; Davis, D.G.; Rink, M.J.; Willard, D.H., Jr.; Gampe, R.T., Jr. Solution structure of the human pp60c-src SH2 domain complexed with a phosphorylated tyrosine pentapeptide (1995), Biochemistry, 34, 2107-2121.
[Xu 1997] Xu, W.; Harrison, S.C.; Eck, M.J. Three-dimensional structure of the tyrosine kinase c-Src (1997), Nature, 385, 595-602.
[Steele 1989b] Steele, R.E.; Unger, T.F.; Mardis, M.J.; Fero, J.B. The two Xenopus laevis SRC genes are co-expressed and each produces functional pp60src (1989), J. Biol. Chem., 264, 10649-10653.
[Steele 1985] Steele, R.E. Two divergent cellular src genes are expressed in Xenopus laevis (1985), Nucleic Acids Res., 13, 1747-1761.
[Ikawa 1986] Ikawa, S.; Hagino-Yamagishi, K.; Kawai, S.; Yamamoto, T.; Toyoshima, K. Activation of the cellular src gene by transducing retrovirus (1986), Mol. Cell. Biol., 6, 2420-2428.
[Geryk 1989] Geryk, J.; Dezelee, P.; Barnier, J.V.; Svoboda, J.; Nehyba, J.; Karakoz, I.; Rynditch, A.V.; Yatsula, B.A.; Calothy, G. Transduction of the cellular src gene and 3' adjacent sequences in avian sarcoma virus PR2257 (1989), J. Virol., 63, 481-492.
[Bosch 1989] Bosch, T.C.; Unger, T.F.; Fisher, D.A.; Steele, R.E. Structure and expression of STK, a src-related gene in the simple metazoan Hydra attenuata (1989), Mol. Cell. Biol., 9, 4141-4151.
[Sprenger 1993] Sprenger, F.; Trosclair, M.M.; Morrison, D.K. Biochemical analysis of torso and D-raf during Drosophila embryogenesis: implications for terminal signal transduction (1993), Mol. Cell. Biol., 13, 1163-1172.
[Partanen 1990] Partanen, J.; Makela, T.P.; Alitalo, R.; Lehvaslaiho, H.; Alitalo, K. Putative tyrosine kinases expressed in K-562 human leukemia cells (1990), Proc. Natl. Acad. Sci. USA, 87, 8913-8917.
[Smith 1989] Smith, D.R.; Vogt, P.K.; Hayman, M.J. The v-sea oncogene of avian erythroblastosis retrovirus S13: another member of the protein-tyrosine kinase gene family (1989), Proc. Natl. Acad. Sci. USA, 86, 5291-5295.
[Mano 1990] Mano, H.; Ishikawa, F.; Nishida, J.; Hirai, H.; Takaku, F. A novel protein-tyrosine kinase, tec, is preferentially expressed in liver (1990), Oncogene, 5, 1781-1786.
[Mano 1993] Mano, H.; Mano, K.; Tang, B.; Koehler, M.; Yi, T.; Gilbert, D.J.; Jenkins, N.A.; Copeland, N.G.; Ihle, J.N. Expression of a novel form of Tec kinase in hematopoietic cells and mapping of the gene to chromosome 5 near Kit (1993), Oncogene, 8, 417-424.
[Merkel 1999] Merkel, A.L.; Atmosukarto, II; Stevens, K.; Rathjen, P.D.; Booker, G.W. Splice variants of the mouse Tec gene are differentially expressed in vivo (1999), Cytogenet. Cell Genet., 84, 132-139.
[Bodor 1989] Bodor, J.; Poliak, E.; Pichrtova, J.; Geryk, J.; Svoboda, J. Complete nucleotide sequence of LTR, v-src, LTR provirus H-19 (1989), Nucleic Acids Res., 17, 8869.
[Colamonici 1994] Colamonici, O.; Yan, H.; Domanski, P.; Handa, R.; Smalley, D.; Mullersman, J.; Witte, M.; Krishnan, K.; Krolewski, J. Direct binding to and tyrosine phosphorylation of the alpha subunit of the type I interferon receptor by p135tyk2 tyrosine kinase (1994), Mol. Cell. Biol., 14, 8133-8142.
[Firmbach-Kraft 1990] Firmbach-Kraft, I.; Byers, M.; Shows, T.; Dalla-Favera, R.; Krolewski, J.J. Tyk2, prototype of a novel class of non-receptor tyrosine kinase genes (1990), Oncogene, 5, 1329-1336.
[Dezelee 1992] Dezelee, P.; Barnier, J.V.; Hampe, A.; Laugier, D.; Marx, M.; Galibert, F.; Calothy, G. Small deletion in v-src SH3 domain of a transformation defective mutant of Rous sarcoma virus restores wild type transforming properties (1992), Virology, 189, 556-567.
[Sato 1994] Sato, K.; Mano, H.; Ariyama, T.; Inazawa, J.; Yazaki, Y.; Hirai, H. Molecular cloning and analysis of the human Tec protein-tyrosine kinase (1994), Leukemia, 8, 1663-1672.
[Haire 1994] Haire, R.N.; Ohta, Y.; Lewis, J.E.; Fu, S.M.; Kroisel, P.; Litman, G.W. TXK, a novel human tyrosine kinase expressed in T cells shares sequence identity with Tec family kinases and maps to 4p12 (1994), Hum. Mol. Genet., 3, 897-901.
[Ohta 1996] Ohta, Y.; Haire, R.N.; Amemiya, C.T.; Litman, R.T.; Trager, T.; Riess, O.; Litman, G.W. Human Txk: genomic organization, structure and contiguous physical linkage with the Tec gene (1996), Oncogene, 12, 937-942.
[Haire 1995] Haire, R.N.; Litman, G.W. The murine form of TXK, a novel TEC kinase expressed in thymus maps to chromosome 5 (1995), Mamm. Genome, 6, 476-480.
[Hu 1995] Hu, Q.; Davidson, D.; Schwartzberg, P.L.; Macchiarini, F.; Lenardo, M.J.; Bluestone, J.A.; Matis, L.A. Identification of Rlk, a novel protein tyrosine kinase with predominant expression in the T cell lineage (1995), J. Biol. Chem., 270, 1928-1934.
[Ottilie 1992] Ottilie, S.; Raulf, F.; Barnekow, A.; Hannig, G.; Schartl, M. Multiple src-related kinase genes, srk1-4, in the fresh water sponge Spongilla lacustris (1992), Oncogene, 7, 1625-1630.
[Futterer 1998] Futterer, K.; Wong, J.; Grucza, R.A.; Chan, A.C.; Waksman, G. Structural basis for Syk tyrosine kinase ubiquity in signal transduction pathways revealed by the crystal structure of its regulatory SH2 domains bound to a dually phosphorylated ITAM peptide (1998), J. Mol. Biol., 281, 523-537.
[Law 1994] Law, C.L.; Sidorenko, S.P.; Chandran, K.A.; Draves, K.E.; Chan, A.C.; Weiss, A.; Edelhoff, S.; Disteche, C.M.; Clark, E.A. Molecular cloning of human Syk. A B cell protein-tyrosine kinase associated with the surface immunoglobulin M-B cell receptor complex (1994), J. Biol. Chem., 269, 12310-12319.
[Muller 1994] Muller, B.; Cooper, L.; Terhorst, C. Molecular cloning of the human homologue to the pig protein-tyrosine kinase syk (1994), Immunogenetics, 39, 359-362.
[Narula 1995] Narula, S.S.; Yuan, R.W.; Adams, S.E.; Green, O.M.; Green, J.; Philips, T.B.; Zydowsky, L.D.; Botfield, M.C.; Hatada, M.; Laird, E.R.; et al. Solution structure of the C-terminal SH2 domain of the human tyrosine kinase Syk complexed with a phosphotyrosine pentapeptide (1995), Structure, 3, 1061-1073.
[Yagi 1994] Yagi, S.; Suzuki, K.; Hasegawa, A.; Okumura, K.; Ra, C. Cloning of the cDNA for the deleted syk kinase homologous to ZAP-70 from human basophilic leukemia cell line (KU812) (1994), Biochem. Biophys. Res. Commun., 200, 28-34.
[Fluck 1995] Fluck, M.; Zurcher, G.; Andres, A.C.; Ziemiecki, A. Molecular characterization of the murine syk protein tyrosine kinase cDNA, transcripts and protein (1995), Biochem. Biophys. Res. Commun., 213, 273-281.
[Turner 1995] Turner, M.; Mee, P.J.; Costello, P.S.; Williams, O.; Price, A.A.; Duddy, L.P.; Furlong, M.T.; Geahlen, R.L.; Tybulewicz, V.L. Perinatal lethality and blocked B-cell development in mice lacking the tyrosine kinase Syk (1995), Nature, 378, 298-302.
[Taniguchi 1991] Taniguchi, T.; Kobayashi, T.; Kondo, J.; Takahashi, K.; Nakamura, H.; Suzuki, J.; Nagai, K.; Yamada, T.; Nakamura, S.; Yamamura, H. Molecular cloning of a porcine gene syk that encodes a 72-kDa protein-tyrosine kinase showing high susceptibility to proteolysis (1991), J. Biol. Chem., 266, 15790-15796.
[Kashuba 1993] Kashuba, V.I.; Kavsan, V.M.; Ryndich, A.V.; Lazurkevich, Z.V.; Zubak, S.V.; Popov, S.V.; Dostalova, V.; Glozhanek, I. Complete nucleotide sequence of Rous sarcoma virus variants adapted to duck cells (1993), Mol. Biol., 27, 436-450.
[Kawachi 1997] Kawachi, Y.; Nakauchi, H.; Otsuka, F. Isolation of a cDNA encoding a tyrosine kinase expressed in murine skin (1997), Exp. Dermatol., 6, 140-146.
[Kohmura 1994] Kohmura, N.; Yagi, T.; Tomooka, Y.; Oyanagi, M.; Kominami, R.; Takeda, N.; Chiba, J.; Ikawa, Y.; Aizawa, S. A novel nonreceptor tyrosine kinase, Srm: cloning and targeted disruption (1994), Mol. Cell. Biol., 14, 6915-6925.
[Vasioukhin 1995] Vasioukhin, V.; Serfas, M.S.; Siyanova, E.Y.; Polonskaia, M.; Costigan, V.J.; Liu, B.; Thomason, A.; Tyner, A.L. A novel intracellular epithelial cell tyrosine kinase is expressed in the skin and gastrointestinal tract (1995), Oncogene, 10, 349-357.
[Rowley 1995] Rowley, R.B.; Bolen, J.B.; Fargnoli, J. Molecular cloning of rodent p72Syk. Evidence of alternative mRNA splicing (1995), J. Biol. Chem., 270, 12659-12664.
[Mayer 1999] Mayer, K.; Schuller, C.; Wambutt, R.; Murphy, G.; et al. Sequence and analysis of chromosome 4 of the plant Arabidopsis thaliana (1999), Nature, 402, 769-777.
[Perlman 2001] Perlman, R.; Schiemann, W.P.; Brooks, M.W.; Lodish, H.F.; Weinberg, R.A. TGF-beta-induced apoptosis is mediated by the adapter protein Daxx that facilitates JNK activation (2001), Nat. Cell Biol., 3, 708-714.
[Krishna 1999] Krishna, S.; Maduzia, L.L.; Padgett, R.W. Specificity of TGFbeta signaling is conferred by distinct type I receptors and their associated SMAD proteins in Caenorhabditis elegans (1999), Development, 126, 251-260.
[Lu 1998] Lu, S.L.; Kawabata, M.; Imamura, T.; Akiyama, Y.; Nomizu, T.; Miyazono, K.; Yuasa, Y. HNPCC associated with germline mutation in the TGF-beta type II receptor gene (1998), Nat. Genet., 19, 17-18.
[Vellucci 1997] Vellucci, V.F.; Reiss, M. Cloning and genomic organization of the human transforming growth factor-beta type I receptor gene (1997), Genomics, 46, 278-283.
[Takenoshita 1996] Takenoshita, S.; Hagiwara, K.; Nagashima, M.; Gemma, A.; Bennett, W.P.; Harris, C.C. The genomic structure of the gene encoding the human transforming growth factor beta type II receptor (TGF-beta RII) (1996), Genomics, 36, 341-344.
[Ogasa 1996] Ogasa, H.; Noma, T.; Murata, H.; Kawai, S.; Nakazawa, A. Cloning of a cDNA encoding the human transforming growth factor-beta type II receptor: heterogeneity of the mRNA (1996), Gene, 181, 185-190.
[Lu 1996] Lu, S.L.; Zhang, W.C.; Akiyama, Y.; Nomizu, T.; Yuasa, Y. Genomic structure of thetransforming growth factor beta type II receptor gene and its mutations in hereditary nonpolyposis colorectal cancers (1996), Cancer Res., 56, 4595-4598.
[Jokiranta 1995] Jokiranta, T.S.; Tissari, J.; Teleman, O.; Meri, S. Extracellular domain of type I receptor for transforming growth factor-beta: molecular modelling using protectin (CD59) as a template (1995), FEBS Lett., 376, 31-36.
[Tomoda 1994] Tomoda, T.; Kudoh, T.; Noma, T.; Nakazawa, A.; Muramatsu, M.; Arai, K. Molecular cloning of a mouse counterpart for human TGF-beta type I receptor (1994), Biochem. Biophys. Res. Commun., 198, 1054-1062.
[Suzuki 1994a] Suzuki, A.; Shioda, N.; Maeda, T.; Tada, M.; Ueno, N. Cloning of an isoform of mouse TGF-beta type II receptor gene (1994), FEBS Lett., 355, 19-22.
[Suzuki 1994c] Suzuki, A.; Shioda, N.; Maeda, T.; Tada, M.; Ueno, N. A mouse TGF-beta type I receptor that requires type II receptor for ligand binding (1994), Biochem. Biophys. Res. Commun., 198, 1063-1069.
[Penton 1994] Penton, A.; Chen, Y.; Staehling-Hampton, K.; Wrana, J.L.; Attisano, L.; Szidonya, J.; Cassill, J.A.; Massague, J.; Hoffmann, F.M. Identification of two bone morphogenetic protein type I receptors in Drosophila and evidence that Brk25D is a decapentaplegic receptor (1994), Cell, 78, 239-250.
[Lawler 1994] Lawler, S.; Candia, A.F.; Ebner, R.; Shum, L.; Lopez, A.R.; Moses, H.L.; Wright, C.V.; Derynck, R. The murine type II TGF-beta receptor has a coincident embryonic expression and binding preference for TGF-beta 1 (1994), Development, 120, 165-175.
[Brummel 1994] Brummel, T.J.; Twombly, V.; Marques, G.; Wrana, J.L.; Newfeld, S.J.; Attisano, L.; Massague, J.; O'Connor, M.B.; Gelbart, W.M. Characterization and relationship of Dpp receptors encoded by the saxophone and thick veins genes in Drosophila (1994), Cell, 78, 251-261.
[Tsuchida 1993a] Tsuchida, K.; Lewis, K.A.; Mathews, L.S.; Vale, W.W. Molecular characterization of rat transforming growth factor-beta type II receptor (1993), Biochem. Biophys. Res. Commun., 191, 790-795.
[Franzen 1993] Franzen, P.; ten Dijke, P.; Ichijo, H.; Yamashita, H.; Schulz, P.; Heldin, C.H.; Miyazono, K. Cloning of a TGF beta type I receptor that forms a heteromeric complex with the TGF beta type II receptor (1993), Cell, 75, 681-692.
[Choi 1993] Choi, M.E.; Kim, E.G.; Huang, Q.; Ballermann, B.J. Rat mesangial cell hypertrophy in response to transforming growth factor-beta 1 (1993), Kidney Int., 44, 948-958.
[Lin 1992] Lin, H.Y.; Wang, X.F.; Ng-Eaton, E.; Weinberg, R.A.; Lodish, H.F. Expression cloning of the TGF-beta type II receptor, a functional transmembrane serine/threonine kinase (1992), Cell, 68, 775-785.
[Huai 1992] Huai, L.; Chiocca, S.M.; Gilbreth, M.A.; Ainsworth, J.R.; Bishop, L.A.; Murphy, E.C., Jr. Moloney murine sarcoma virus MuSVts110 DNA: cloning, nucleotide sequence, and gene expression (1992), J. Virol., 66, 5329-5337.
[Goring 1992] Goring, D.R.; Rothstein, S.J. The S-locus receptor kinase gene in a self-incompatible Brassica napus line encodes a functional serine/threonine kinase (1992), Plant Cell, 4, 1273-1281.
[Seth 1985] Seth, A.; Vande Woude, G.F. Nucleotide sequence and biochemical activities of the Moloney murine sarcoma virus strain HT-1 mos gene (1985), J. Virol., 56, 144-152.
[Brow 1984] Brow, M.A.; Sen, A.; Sutcliffe, J.G. Nucleotide sequence of the transforming gene of m1 murine sarcoma virus (1984), J. Virol., 49, 579-582.
[Donoghue 1982] Donoghue, D.J. Demonstration of biological activity and nucleotide sequence of an in vitro synthesized clone of the Moloney murine sarcoma virus mos gene (1982), J. Virol., 42, 538-546.
[Van Beveren 1981] Van Beveren, C.; van Straaten, F.; Galleshaw, J.A.; Verma, I.M. Nucleotide sequence of the genome of a murine sarcoma virus (1981), Cell, 27, 97-108.
[Reddy 1981] Reddy, E.P.; Smith, M.J.; Aaronson, S.A. Complete nucleotide sequence and organization of the Moloney murine sarcoma virus genome (1981), Science, 214, 445-450.
[Toshima 1998] Toshima, J.; Nakagawara, K.; Mori, M.; Noda, T.; Mizuno, K. Structural organization and chromosomal localization of the mouse tesk1 (testis-specific protein kinase 1) gene (1998), Gene, 206, 237-245.
[Horn 1994] Horn, M.A.; Walker, J.C. Biochemical properties of the autophosphorylation of RLK5, a receptor-like protein kinase from Arabidopsis thaliana (1994), Biochim. Biophys. Acta, 1208, 65-74.
[Walker 1993] Walker, J.C. Receptor-like protein kinase genes of Arabidopsis thaliana (1993), Plant J., 3, 451-456.
[Toshima 1995] Toshima, J.; Ohashi, K.; Okano, I.; Nunoue, K.; Kishioka, M.; Kuma, K.; Miyata, T.; Hirai, M.; Baba, T.; Mizuno, K. Identification and characterization of a novel protein kinase, TESK1, specifically expressed in testicular germ cells (1995), J. Biol. Chem., 270, 31331-31337.
[Toshima 2001] Toshima, J.; Toshima, J.Y.; Takeuchi, K.; Mori, R.; Mizuno, K. Cofilin phosphorylation and actin reorganization activities of testicular protein kinase 2 and its predominant expression in testicular Sertoli cells (2001), J. Biol. Chem., 276, 31449-31458.
[Rosok 1999] Rosok, O.; Pedeutour, F.; Ree, A.H.; Aasheim, H.C. Identification and characterization of TESK2, a novel member of the LIMK/TESK family of protein kinases, predominantly expressed in testis (1999), Genomics, 61, 44-54.
[McCarthy 1998] McCarthy, J.V.; Ni, J.; Dixit, V.M. RIP2 is a novel NF-kappaB-activating and cell death-inducing kinase (1998), J. Biol. Chem., 273, 16968-16975.
[Thome 1998] Thome, M.; Hofmann, K.; Burns, K.; Martinon, F.; Bodmer, J.L.; Mattmann, C.; Tschopp, J. Identification of CARDIAK, a RIP-like kinase that associates with caspase-1 (1998), Curr. Biol., 8, 885-888.
[King 1998] King, A.J.; Sun, H.; Diaz, B.; Barnard, D.; Miao, W.; Bagrodia, S.; Marshall, M.S. The protein kinase Pak3 positively regulates Raf-1 activity through phosphorylation of serine 338 (1998), Nature, 396, 180-183.
[Mott 1996] Mott, H.R.; Carpenter, J.W.; Zhong, S.; Ghosh, S.; Bell, R.M.; Campbell, S.L. The solution structure of the Raf-1 cysteine-rich domain: a novel ras and phospholipid binding site (1996), Proc. Natl. Acad. Sci. USA, 93, 8312-8317.
[Nassar 1996] Nassar, N.; Horn, G.; Herrmann, C.; Block, C.; Janknecht, R.; Wittinghofer, A. Ras/Rap effector specificity determined by charge reversal (1996), Nat. Struct. Biol., 3, 723-729.
[Nassar 1995] Nassar, N.; Horn, G.; Herrmann, C.; Scherer, A.; McCormick, F.; Wittinghofer, A. The 2.2 A crystal structure of the Ras-binding domain of the serine/threonine kinase c-Raf1 in complex with Rap1A and a GTP analogue (1995), Nature, 375, 554-560.
[Le Guellec 1991] Le Guellec, R.; Couturier, A.; Le Guellec, K.; Paris, J.; Le Fur, N.; Philippe, M. Xenopus c-raf proto-oncogene: cloning and expression during oogenesis and early development (1991), Biol. Cell., 72, 39-45.
[Le Guellec 1988] Le Guellec, R.; Le Guellec, K.; Paris, J.; Philippe, M. Nucleotide sequence of Xenopus C-raf coding region (1988), Nucleic Acids Res., 16, 10357.
[Ishikawa 1987a] Ishikawa, F.; Takaku, F.; Nagao, M.; Sugimura, T. Rat c-raf oncogene activation by a rearrangement that produces a fused protein (1987), Mol. Cell. Biol., 7, 1226-1232.
[Terada 1999] Terada, T.; Ito, Y.; Shirouzu, M.; Tateno, M.; Hashimoto, K.; Kigawa, T.; Ebisuzaki, T.; Takio, K.; Shibata, T.; Yokoyama, S.; Smith, B.O.; Laue, E.D.; Cooper, J.A. Nuclear magnetic resonance and molecular dynamics studies on the interactions of the Ras-binding domain of Raf-1 with wild-type and mutant Ras proteins (1999), J. Mol. Biol., 286, 219-232.
[Mark 1987] Mark, G.E.; MacIntyre, R.J.; Digan, M.E.; Ambrosio, L.; Perrimon, N. Drosophila melanogaster homologs of the raf oncogene (1987), Mol. Cell. Biol., 7, 2134-2140.
[Nishida 1988] Nishida, Y.; Hata, M.; Ayaki, T.; Ryo, H.; Yamagata, M.; Shimizu, K.; Nishizuka, Y. Proliferation of both somatic and germ cells is affected in the Drosophila mutants of raf proto-oncogene (1988), EMBO J., 7, 775-781.
[Stanger 1995] Stanger, B.Z.; Leder, P.; Lee, T.H.; Kim, E.; Seed, B. RIP: a novel protein containing a death domain that interacts with Fas/APO-1 (CD95) in yeast and causes cell death (1995), Cell, 81, 513-523.
[Sun 1999] Sun, X.; Lee, J.; Navas, T.; Baldwin, D.T.; Stewart, T.A.; Dixit, V.M. RIP3, a novel apoptosis-inducing kinase (1999), J. Biol. Chem., 274, 16871-16875.
[Yu 1999] Yu, P.W.; Huang, B.C.; Shen, M.; Quast, J.; Chan, E.; Xu, X.; Nolan, G.P.; Payan, D.G.; Luo, Y. Identification of RIP3, a RIP-like kinase that activates apoptosis and NFkappaB (1999), Curr. Biol., 9, 539-542.
[Honda 1997] Honda, R.; Ohba, Y.; Yasuda, H. 14-3-3 Zeta protein binds to the carboxyl half of mouse wee1 kinase (1997), Biochem. Biophys. Res. Commun., 230, 262-265.
[Watanabe 1995] Watanabe, N.; Broome, M.; Hunter, T. Regulation of the human WEE1Hu CDK tyrosine 15-kinase during the cell cycle (1995), EMBO J., 14, 1878-1891.
[Mueller 1995] Mueller, P.R.; Coleman, T.R.; Dunphy, W.G. Cell cycle regulation of a Xenopus Wee1-like kinase (1995), Mol. Biol. Cell, 6, 119-134.
[Honda 1995] Honda, R.; Tanaka, H.; Ohba, Y.; Yasuda, H. Mouse p87wee1 kinase is regulated by M-phase specific phosphorylation (1995), Chromosome Res., 3, 300-308.
[Campbell 1995] Campbell, S.D.; Sprenger, F.; Edgar, B.A.; O'Farrell, P.H. Drosophila Wee1 kinase rescues fission yeast from mitotic catastrophe and phosphorylates Drosophila Cdc2 in vitro (1995), Mol. Biol. Cell, 6, 1333-1347.
[McGowan 1993] McGowan, C.H.; Russell, P. Human Wee1 kinase inhibits cell division by phosphorylating p34cdc2 exclusively on Tyr15 (1993), EMBO J., 12, 75-85.
[Igarashi 1991] Igarashi, M.; Nagata, A.; Jinno, S.; Suto, K.; Okayama, H. Wee1(+)-like gene in human cells (1991), Nature, 353, 80-83.
[Nam 2004] Nam, N.H.; Lee, S.; Ye, G.; Sun, G.; Parang, K. ATP-phosphopeptide conjugates as inhibitors of Src tyrosine kinases (2004), Bioorg. Med. Chem., 12, 5753-5766.
[Tsai 2005] Tsai, W.B.; Zhang, X.; Sharma, D.; Wu, W.; Kinsey, W.H. Role of Yes kinase during early zebrafish development (2005), Dev. Biol., 277, 129-141.
[Li 2008] Li, C.H.; Zhang, Q.; Teng, B.; Mustafa, S.J.; Huang, J.Y.; Yu, H.G. Src tyrosine kinase alters gating of hyperpolarization-activated HCN4 pacemaker channel through Tyr531 (2008), Am. J. Physiol. Cell Physiol., 294, C355-C362.
[Wang 2008] Wang, Y.; Shakespeare, W.C.; Huang, W.S.; Sundaramoorthi, R.; Lentini, S.; Das, S.; Liu, S.; Banda, G.; Wen, D.; Zhu, X.; Xu, Q.; Keats, J.; Wang, F.; Wardwell, S.; Ning, Y.; Snodgrass, J.T.; Broudy, M.I.; Russian, K.; Dalgarno, D.; Clackson, T.; Sawyer, T.K. Novel N9-arenethenyl purines as potent dual Src/Abl tyrosine kinase inhibitors (2008), Bioorg. Med. Chem. Lett., 18, 4907-4912.
[Shinohara 2008] Shinohara, M.; Koga, T.; Okamoto, K.; Sakaguchi, S.; Arai, K.; Yasuda, H.; Takai, T.; Kodama, T.; Morio, T.; Geha, R.S.; Kitamura, D.; Kurosaki, T.; Ellmeier, W.; Takayanagi, H. Tyrosine kinases Btk and Tec regulate osteoclast differentiation by linking RANK and ITAM signals (2008), Cell, 132, 794-806.
[Lee 2009a] Lee, Y.G.; Chain, B.M.; Cho, J.Y. Distinct role of spleen tyrosine kinase in the early phosphorylation of inhibitor of kappaBalpha via activation of the phosphoinositide-3-kinase and Akt pathways (2009), Int. J. Biochem. Cell Biol., 41, 811-821.
[Jongstra-Bilen 2008] Jongstra-Bilen, J.; Puig Cano, A.; Hasija, M.; Xiao, H.; Smith, C.I.; Cybulsky, M.I. Dual functions of Brutons tyrosine kinase and Tec kinase during Fcgamma receptor-induced signaling and phagocytosis (2008), J. Immunol., 181, 288-298.
[Lin 2008a] Lin, L.G.; Xie, H.; Li, H.L.; Tong, L.J.; Tang, C.P.; Ke, C.Q.; Liu, Q.F.; Lin, L.P.; Geng, M.Y.; Jiang, H.; Zhao, W.M.; Ding, J.; Ye, Y. Naturally occurring homoisoflavonoids function as potent protein tyrosine kinase inhibitors by c-Src-based high-throughput screening (2008), J. Med. Chem., 51, 4419-4429.
[Parsa 2008] Parsa, K.V.; Butchar, J.P.; Rajaram, M.V.; Cremer, T.J.; Tridandapani, S. The tyrosine kinase Syk promotes phagocytosis of Francisella through the activation of Erk (2008), Mol. Immunol., 45, 3012-3021.
[Bordeleau 2008] Bordeleau, L.J.; Leclerc, P. Expression of hck-tr, a truncated form of the src-related tyrosine kinase hck, in bovine spermatozoa and testis (2008), Mol. Reprod. Dev., 75, 828-837.
[Tsuruno 2008] Tsuruno, S.; Kawaguchi, S.Y.; Hirano, T. Src-family protein tyrosine kinase negatively regulates cerebellar long-term depression (2008), Neurosci. Res., 61, 329-332.
[Lin 2012] Lin, Q.; Wang, J.; Childress, C.; Yang, W. The activation mechanism of ACK1 (activated Cdc42-associated tyrosine kinase 1) (2012), Biochem. J., 445, 255-264.
[Li 2010b] Li, L.; Zhou, Y.; Wang, C.; Zhao, Y.L.; Zhang, Z.G.; Fan, D.; Cui, X.B.; Wu, L.L. Src tyrosine kinase regulates angiotensin II-induced protein kinase Czeta activation and proliferation in vascular smooth muscle cells (2010), Peptides, 31, 1159-1164.
[Emmons 2012] Emmons, T.L.; Wrightstone, A.D.; Baima, E.T.; Brown, S.; Sommers, C.D.; Hirsch, J.L.; Pegg, L.E.; Weinberg, R.A.; Fischer, H.D.; Wittwer, A.J.; Tomasselli, A.G. Differential kinetics and inhibition of purified recombinant tyrosine kinase 2 (TYK-2) and its catalytic domain JH-1 (2012), Protein Pept. Lett., 19, 485-491.
[Lin 2013] Lin, Y.L.; Roux, B. Computational analysis of the binding specificity of Gleevec to Abl, c-Kit, Lck, and c-Src tyrosine kinases (2013), J. Am. Chem. Soc., 135, 14741-14753.
[Nelin 2016a] Nelin, L.; White, H.; Jin, Y.; Trittmann, J.; Chen, B.; Liu, Y. The Src family tyrosine kinases src and yes have differential effects on inflammation-induced apoptosis in human pulmonary microvascular endothelial cells (2016), Am. J. Physiol. Lung Cell Mol. Physiol., 310, L880-L888 .
[Dasari 2020] Dasari, T.; Geiger, R.; Karki, R.; Banoth, B.; Sharma, B.; Gurung, P.; Burton, A.; Kanneganti, T. The nonreceptor tyrosine kinase SYK drives caspase-8/NLRP3 inflammasome-mediated autoinflammatory osteomyelitis (2020), J. Biol. Chem., 295, 3394-3400 .
[Myers 2018] Myers, S.; Temps, C.; Houston, D.; Brunton, V.; Unciti-Broceta, A. Development of potent inhibitors of receptor tyrosine kinases by ligand-based drug design and target-biased phenotypic screening (2018), J. Med. Chem., 61, 2104-2110 .
[Wang 2019] Wang, Y.; Hu, Y.; Wang, F.; Liu, S.; Wang, Y.; Chen, X. Role and mechanism of nonreceptor tyrosine kinase Tec in endotoxin/lipopolysaccharide-induced interleukin-8 production in human alveolar epithelial cells A549 (2019), Zhonghua Shao Shang Za Zhi, 35, 580-586 .